1-(4-ethynylphenyl)-4-propyl-2,6,7-trioxabicyclo(2.2.2)octane
Drosophila simulans, Comparative Toxicogenomics Database, MeSH C091518

1-(4-ethynylphenyl)-4-propyl-2,6,7-trioxabicyclo(2.2.2)octane binds to protein:
- RDL (PMID 7885191)

Interactions in context:
- 12-ketoendrin inhibits the reaction [1-(4-ethynylphenyl)-4-propyl-2,6,7-trioxabicyclo(2.2.2)octane binds to RDL protein] (PMID 7885191)
- avermectin inhibits the reaction [1-(4-ethynylphenyl)-4-propyl-2,6,7-trioxabicyclo(2.2.2)octane binds to RDL protein] (PMID 7885191)
- Dieldrin inhibits the reaction [1-(4-ethynylphenyl)-4-propyl-2,6,7-trioxabicyclo(2.2.2)octane binds to RDL protein] (PMID 7885191)
- dithiane inhibits the reaction [1-(4-ethynylphenyl)-4-propyl-2,6,7-trioxabicyclo(2.2.2)octane binds to RDL protein] (PMID 7885191)
- Endosulfan inhibits the reaction [1-(4-ethynylphenyl)-4-propyl-2,6,7-trioxabicyclo(2.2.2)octane binds to RDL protein] (PMID 7885191)
- fipronil inhibits the reaction [1-(4-ethynylphenyl)-4-propyl-2,6,7-trioxabicyclo(2.2.2)octane binds to RDL protein] (PMID 7885191)
- gamma-Aminobutyric Acid inhibits the reaction [1-(4-ethynylphenyl)-4-propyl-2,6,7-trioxabicyclo(2.2.2)octane binds to RDL protein] (PMID 7885191)
- Hexachlorocyclohexane inhibits the reaction [1-(4-ethynylphenyl)-4-propyl-2,6,7-trioxabicyclo(2.2.2)octane binds to RDL protein] (PMID 7885191)
- moxidectin inhibits the reaction [1-(4-ethynylphenyl)-4-propyl-2,6,7-trioxabicyclo(2.2.2)octane binds to RDL protein] (PMID 7885191)
- Muscimol inhibits the reaction [1-(4-ethynylphenyl)-4-propyl-2,6,7-trioxabicyclo(2.2.2)octane binds to RDL protein] (PMID 7885191)
- picrotoxinin inhibits the reaction [1-(4-ethynylphenyl)-4-propyl-2,6,7-trioxabicyclo(2.2.2)octane binds to RDL protein] (PMID 7885191)
